Left side:
- (12S)-hydroperoxy-(5Z,8Z,10E,14Z,17Z)-eicosapentaenoate [12(S)-HpEPE(1−)]: CHEBI:90772; formula C20H29O4, charge -1; SMILES CC/C=C\C/C=C\C[C@@H](/C=C/C=C\C/C=C\CCCC(=O)[O-])OO
- 2 x glutathione [glutathionate(1−)]: CHEBI:57925; formula C10H16N3O6S, charge -1; SMILES [NH3+][C@@H](CCC(=O)N[C@@H](CS)C(=O)NCC(=O)[O-])C(=O)[O-]
Right side:
- (12S)-hydroxy-(5Z,8Z,10E,14Z,17Z)-eicosapentaenoate [12(S)-HEPE(1−)]: CHEBI:195401; formula C20H29O3, charge -1; SMILES CC/C=C\C/C=C\C[C@H](O)/C=C/C=C\C/C=C\CCCC(=O)[O-]
- glutathione disulfide [glutathione disulfide(2−)]: CHEBI:58297; formula C20H30N6O12S2, charge -2; SMILES [NH3+][C@@H](CCC(=O)N[C@@H](CSSC[C@H](NC(=O)CC[C@H]([NH3+])C(=O)[O-])C(=O)NCC(=O)[O-])C(=O)NCC(=O)[O-])C(=O)[O-]
- H2O [water]: CHEBI:15377; formula H2O, charge 0; SMILES O
Reaction SMILES (left to right): CC/C=C\C/C=C\C[C@@H](/C=C/C=C\C/C=C\CCCC(=O)[O-])OO.[NH3+][C@@H](CCC(=O)N[C@@H](CS)C(=O)NCC(=O)[O-])C(=O)[O-].[NH3+][C@@H](CCC(=O)N[C@@H](CS)C(=O)NCC(=O)[O-])C(=O)[O-]>>CC/C=C\C/C=C\C[C@H](O)/C=C/C=C\C/C=C\CCCC(=O)[O-].[NH3+][C@@H](CCC(=O)N[C@@H](CSSC[C@H](NC(=O)CC[C@H]([NH3+])C(=O)[O-])C(=O)NCC(=O)[O-])C(=O)NCC(=O)[O-])C(=O)[O-].[H]O[H]
Status: approved, chemically balanced.

Enzymes curated in Swiss-Prot (19 proteins, 12 organisms):
- Homo sapiens (Human): GPX1, Glutathione peroxidase 1 (P07203; physiological direction left-to-right; experimental; PMID:36608588); GPX4, Phospholipid hydroperoxide glutathione peroxidase GPX4 (P36969; physiological direction left-to-right; experimental; PMID:36608588)
- Bos taurus (Bovine): GPX4, Phospholipid hydroperoxide glutathione peroxidase (Q9N2J2; physiological direction left-to-right; by similarity)
- Callithrix jacchus (White-tufted-ear marmoset) (Simia Jacchus): GPX1, Glutathione peroxidase 1 (Q0EF99; physiological direction left-to-right; by similarity); GPX4, Phospholipid hydroperoxide glutathione peroxidase (Q32QL6; physiological direction left-to-right; by similarity)
- Hylobates lar (Lar gibbon) (White-handed gibbon): GPX4, Phospholipid hydroperoxide glutathione peroxidase (Q4AEH1; physiological direction left-to-right; by similarity)
- Macaca fuscata fuscata (Japanese macaque): GPX4, Phospholipid hydroperoxide glutathione peroxidase (Q4AEH0; physiological direction left-to-right; by similarity); GPX1, Glutathione peroxidase 1 (Q865R2; physiological direction left-to-right; by similarity)
- Mus musculus (Mouse): Gpx4, Phospholipid hydroperoxide glutathione peroxidase GPX4 (O70325; physiological direction left-to-right; by similarity); Gpx1, Glutathione peroxidase 1 (P11352; physiological direction left-to-right; by similarity)
- Oryctolagus cuniculus (Rabbit): GPX1, Glutathione peroxidase 1 (P11909; physiological direction left-to-right; by similarity)
- Pan troglodytes (Chimpanzee): GPX1, Glutathione peroxidase 1 (Q0EFA0; physiological direction left-to-right; by similarity)
- Pongo pygmaeus (Bornean orangutan): GPX4, Phospholipid hydroperoxide glutathione peroxidase (Q4AEH2; physiological direction left-to-right; by similarity); GPX1, Glutathione peroxidase 1 (Q4AEI3; physiological direction left-to-right; by similarity)
- Rattus norvegicus (Rat): Gpx1, Glutathione peroxidase 1 (P04041; physiological direction left-to-right; by similarity); Gpx4, Phospholipid hydroperoxide glutathione peroxidase (P36970; physiological direction left-to-right; by similarity)
- Sapajus apella (Brown-capped capuchin) (Cebus apella): GPX1, Glutathione peroxidase 1 (Q4AEI1; physiological direction left-to-right; by similarity)
- Sus scrofa (Pig): GPX4, Phospholipid hydroperoxide glutathione peroxidase (P36968; physiological direction left-to-right; by similarity); GPX1, Glutathione peroxidase 1 (Q8MJ14; physiological direction left-to-right; by similarity)

Literature: PMID:36608588

These participants make up RHEA:76703: (12S)-hydroperoxy-(5Z,8Z,10E,14Z,17Z)-eicosapentaenoate + 2 glutathione = (12S)-hydroxy-(5Z,8Z,10E,14Z,17Z)-eicosapentaenoate + glutathione disulfide + H2O
Gene Ontology function: GO:0047066 phospholipid-hydroperoxide glutathione peroxidase activity
Specific form of: a hydroperoxy polyunsaturated fatty acid + 2 glutathione = a hydroxy polyunsaturated fatty acid + glutathione disulfide + H2O (RHEA:19057)
